Automatic matches of the figure's words to Homo sapiens gene names (unchecked): HRH1, P2RY6, P2RY2, UTS2, CHRM2, EDN1, GAST, TAC1, CCK, NMU, GRP, GNA15, KISS1, CASR, OPN4, CCKBR, CYP2C9, CXCL11, CXCR4, HTR2B, ADRA1D, SLC22A5, CXCL13, C3, CXCL9, SLC22A2, CCL28, CXCR3, OXT, GNA14, APLN, CYP2D6, ADORA1, CCR7, HGS, AGTR2, CYP2C19, PPBP, TRHR, AVPR1A, PYY, PTGS1, GNA12, AVPR2, APLNR, TAC3, STAM2, EGF, EDN2, ACKR3, LDLRAP1, CXCL8, CCL21, GLTP, EDN3, NPS, SST, LRP2, F2, NPW, SUCNR1, TPMT, GAL, CD1A, SCARB2, BCL2L1, TRH, UTS2R, RXFP4, NPY, HRH3, CXCR1, THRB, CXCR6, NPBWR1, NCOA2, CD1D, AVP, ANXA1, SIRT1, POMC, APOB, DNM2, FKBP1A, GPER1, KNG1, AGT, CXCL2, FPR1, HTATIP2, EPHX2, CXCR2, CCR2, APP, NME2, PCNA, EGFR, ADRB2, HNMT, FASN, PROCR, NCOA1, CUL4B, GSR, PNMT, NNMT, ATP7B, DHFR, TYMS, SLC22A8, SLC22A11, SLC29A1, GART, SLC22A6, DCK, ATIC, ABCG2, OPRL1, HTR1B, NTS, SSTR4, PENK, ISG15, CCR9, HTR1D, CCR5, TAS2R50, CXCR5, CXCL12, ACTR2, MCHR2, CXCL10, CCL20, FPR2, SSTR1, CCR6, SSTR2, APOC1, APOA1, ALB, APOC2, APOA2, APOA4, ATM, APOC3, GRAP2, DMD, GABBR1

Caption: Network-based analysis of side effect predictions for diphenhydramine and pemetrexed. (a) Baseline analysis for diphenhydramine, showing the recovery of a TP pathway phenotype, “hypertensive disease”, based on known drug-binding proteins. (b) Subnetwork for diphenhydramine after incorporating targets from ChEMBL, resulting in the recovery of both the baseline pathway phenotype, “hypertensive disease”, and a new TP pathway phenotype, “old myocardial infarction”. (c) Subnetwork for diphenhydramine with targets from PocketFEATURE, recovering both previous TP pathway phenotypes (“hypertensive disease” and “old myocardial infarction”) and identifying a newly defined TP pathway phenotype. (d) Analysis of pemetrexed, which had no TP pathway phenotypes in the baseline analysis but identified multiple new TP pathway phenotypes, including “genetic hypertension”, “thrombocytopenia 5”, and “neuropathy”, after integrating targets from New_DrugBank. A protein complex, which represents 37 proteins (12 of which are shown in this subnetwork), connects pemetrexed’s binding protein ALB to downstream pathways, influencing these newly identified pathway phenotypes
Paper: Curated and Structure-Based Drug–Target Interactions Improve Underprediction of Drug Side Effects in Network Models. Mohammadali Alidoost, et al. J Chem Inf Model. 2026 Jan 26;66(2). PMC13225765, F5
Pathway figure: Network-based analysis of side effect predictions for diphenhydramine and pemetrexed
